Atenolol
organism not stated, Comparative Toxicogenomics Database, MeSH D001262

Atenolol results in decreased activity of protein:
- ADRB1 (PMID 14732211)
- REN (PMID 6756707)

Interactions in context:
- Atenolol binds to and results in decreased activity of ADRB1 protein (PMID 10556671, 11821714, 15679475)

Effects on cell and tissue processes:
- Atenolol results in decreased regulation of blood pressure, in Cardiovascular System (PMID 2908732, 3154919)
- Atenolol inhibits the reaction [Isoproterenol results in increased regulation of heart rate], in Cardiovascular System (PMID 7804848)
